An enzyme class
Reactions measured:
- NAD+ + 7alpha-Hydroxycholesterol <-> NADH + H+ + 7-Hydroxycholest-4-en-3-one
- NADP+ + 7alpha-Hydroxycholesterol <-> H+ + NADPH + 7alpha-Hydroxycholest-4-en-3-one
- NAD+ + 7alpha-Hydroxycholesterol <-> NADH + H+ + 7alpha-Hydroxycholest-4-en-3-one

EC 1.1.1.181, cholest-5-ene-3beta,7alpha-diol 3beta-dehydrogenase (SABIO-RK enzyme)
Other names: cholest-5-ene-3beta,7alpha-diol:NAD+ 3-oxidoreductase; 3beta-hydroxy-Delta5-C27-steroid oxidoreductase
Class: Oxidoreductases > Acting on the CH-OH group of donors > With NAD(+) or NADP(+) as acceptor